Organism: Homo sapiens
Category: Metabolite Pathway / Drug Action

Description
Simvastatin, the methylated form of lovastatin, is an inactive lactone that is metabolized in vivo to β,δ-dihydroxy acid, its most potent metabolite. Cytochrome P450 (CYP) enzymes, CYP3A4, CYP3A5, and CYP2C8, have been implicated in this activation step; CYP3A4/5 are responsible for ≥ 80% of simvastatin metabolism while CYP2C8 (not shown in pathway) contributes to ≤ 20% of its metabolism. The simvastatin hydroxy acid inhibits cholesterol synthesis via the mevalonate pathway by competitively inhibiting 3-hydroxy-3-methylglutaryl-coenzyme A (HMG-CoA) reductase. HMG-CoA reductase, a hepatic microsomal enzyme, is the enzyme responsible for the conversion of HMG-CoA to mevalonic acid, the rate-limiting step of cholesterol biosynthesis by this pathway. The active hydroxy acid is structurally similar to the reduced reaction intermediate and competes with HMG-CoA for binding to HMG-CoA reductase. Cholesterol biosynthesis accounts for approximately 80% of cholesterol in the body; thus, inhibiting this process can significantly lower cholesterol levels.

Reactions and transport
1. 2 Acetyl-CoA <=> Acetoacetyl-CoA + Coenzyme A; enzyme: Acetyl-CoA acetyltransferase, cytosolic (ACAT2); EC 2.3.1.9; in Cytoplasm
2. Water + Acetoacetyl-CoA + Acetyl-CoA => 3-Hydroxy-3-methylglutaryl-CoA + Coenzyme A; in Cytoplasm
3. 3-Hydroxy-3-methylglutaryl-CoA + NADPH => NADP + Mevalonic acid + Coenzyme A; enzyme: 3-hydroxy-3-methylglutaryl-coenzyme A reductase (HMGCR); EC 1.1.1.34; in Endoplasmic Reticulum
4. Adenosine triphosphate + Mevalonic acid => Mevalonic acid-5P + Adenosine diphosphate; enzyme: Mevalonate kinase (MVK); EC 2.7.1.36; in Cytoplasm
5. Adenosine triphosphate + Mevalonic acid-5P => (S)-5-Diphosphomevalonic acid + Adenosine diphosphate; enzyme: Phosphomevalonate kinase (PMVK); EC 2.7.4.2; in Peroxisome
6. Adenosine triphosphate + (S)-5-Diphosphomevalonic acid => Carbon dioxide + Isopentenyl pyrophosphate + Adenosine diphosphate + Phosphate; enzyme: Diphosphomevalonate decarboxylase (MVD); EC 4.1.1.33; in Cytoplasm
7. Isopentenyl pyrophosphate <=> Dimethylallylpyrophosphate; enzyme: Isopentenyl-diphosphate Delta-isomerase 1 (IDI1); EC 5.3.3.2; in Peroxisome
8. Dimethylallylpyrophosphate + Isopentenyl pyrophosphate => Geranyl-PP + Pyrophosphate; enzyme: Farnesyl pyrophosphate synthase (FDPS), Geranylgeranyl pyrophosphate synthase (GGPS1); in Cytoplasm
9. Isopentenyl pyrophosphate + Geranyl-PP => Farnesyl pyrophosphate + Pyrophosphate; enzyme: Geranylgeranyl pyrophosphate synthase (GGPS1), Farnesyl pyrophosphate synthase (FDPS); in Cytoplasm
10. 2 Farnesyl pyrophosphate + NADPH => Squalene + 2 Pyrophosphate + NADP; enzyme: Squalene synthase (FDFT1); EC 2.5.1.21; in Endoplasmic Reticulum Membrane
11. Oxygen + Squalene + NADPH => Water + (S)-2,3-Epoxysqualene + NADP; enzyme: Squalene monooxygenase (SQLE); EC 1.14.13.132; in Endoplasmic Reticulum Membrane
12. (S)-2,3-Epoxysqualene => Lanosterol; enzyme: Lanosterol synthase (LSS); EC 5.4.99.7; in Cytoplasm
13. Lanosterol + NADPH <=> 24,25-Dihydrolanosterol + NADP; enzyme: Delta(24)-sterol reductase (DHCR24); EC 1.3.1.72; in Endoplasmic Reticulum Membrane
14. Lanosterol + 3 Oxygen + 3 NADPH => 4 Water + Formic acid + 4,4-Dimethylcholesta-8,14,24-trienol + 3 NADP; enzyme: Lanosterol 14-alpha demethylase (CYP51A1); EC 1.14.13.70; in Endoplasmic Reticulum Membrane
15. NADPH + 4,4-Dimethylcholesta-8,14,24-trienol => 4,4-Dimethyl-5a-cholesta-8,24-dien-3-b-ol + NADP; enzyme: Delta(14)-sterol reductase (TM7SF2); EC 1.3.1.70; in Endoplasmic Reticulum Membrane
16. 4,4-Dimethyl-5a-cholesta-8,24-dien-3-b-ol + 3 Oxygen + 3 NADPH => 4 Water + 4a-Methylzymosterol-4-carboxylic acid + 3 NADP; enzyme: Methylsterol monooxygenase 1 (MSMO1); EC 1.14.13.72; in Endoplasmic Reticulum Membrane
17. 4a-Methylzymosterol-4-carboxylic acid + NADP => Carbon dioxide + NADPH + 3-Keto-4-methylzymosterol; enzyme: Sterol-4-alpha-carboxylate 3-dehydrogenase, decarboxylating (NSDHL); EC 1.1.1.170; in Endoplasmic Reticulum Membrane
18. NADPH + 3-Keto-4-methylzymosterol => 4a-Methylzymosterol + NADP; enzyme: 3-keto-steroid reductase (HSD17B7); in Endoplasmic Reticulum Membrane
19. 4a-Methylzymosterol => Zymosterol intermediate 2; spontaneous; in Cytoplasm
20. Zymosterol intermediate 2 + NADPH => 5a-Cholest-8-en-3b-ol + NADP; enzyme: Delta(24)-sterol reductase (DHCR24); EC 1.3.1.72; in Endoplasmic Reticulum Membrane
21. Zymosterol intermediate 2 => 5a-Cholesta-7,24-dien-3b-ol; enzyme: 3-beta-hydroxysteroid-Delta(8),Delta(7)-isomerase (EBP); EC 5.3.3.5; in Endoplasmic Reticulum Membrane
22. 5a-Cholesta-7,24-dien-3b-ol + NADPH <=> Lathosterol + NADP; enzyme: Delta(24)-sterol reductase (DHCR24); EC 1.3.1.72; in Endoplasmic Reticulum Membrane
23. Oxygen + Lathosterol + NADPH <=> 2 Water + 7-Dehydrocholesterol + NADP; enzyme: Lathosterol oxidase (SC5D); EC 1.14.21.6; in Endoplasmic Reticulum Membrane
24. 7-Dehydrocholesterol => Vitamin D3; spontaneous; in Cytoplasm
25. 7-Dehydrocholesterol => 8-Dehydrocholesterol; spontaneous; in Cytoplasm
26. NADPH + 7-Dehydrocholesterol => Cholesterol + NADP; enzyme: 3-beta-hydroxysteroid-Delta(8),Delta(7)-isomerase (EBP); EC 5.3.3.5; in Endoplasmic Reticulum Membrane
27. Cholesterol + Fatty acid => Water + Cholesterol Ester; enzyme: Sterol O-acyltransferase 1 (SOAT1) in Peroxisome, Lysosomal acid lipase/cholesteryl ester hydrolase (LIPA); EC 3.1.1.13; in Lysosome
28. Lathosterol => 5a-Cholest-8-en-3b-ol; enzyme: 3-beta-hydroxysteroid-Delta(8),Delta(7)-isomerase (EBP); EC 5.3.3.5; in Endoplasmic Reticulum Membrane
29. 5a-Cholesta-7,24-dien-3b-ol => 7-Dehydrodesmosterol; in Cytoplasm
30. 7-Dehydrodesmosterol + NADPH <=> 7-Dehydrocholesterol + NADP; enzyme: Delta(24)-sterol reductase (DHCR24); EC 1.3.1.72; in Endoplasmic Reticulum Membrane
31. 7-Dehydrodesmosterol => Desmosterol; in Cytoplasm
32. Desmosterol + NADPH <=> Cholesterol + NADP; enzyme: Delta(24)-sterol reductase (DHCR24); EC 1.3.1.72; in Endoplasmic Reticulum Membrane
33. 4,4-Dimethyl-5a-cholesta-8,24-dien-3-b-ol + NADPH => 4,4-Dimethyl-5a-cholesta-8-en-3b-ol + NADP; enzyme: Delta(24)-sterol reductase (DHCR24); EC 1.3.1.72; in Endoplasmic Reticulum Membrane

Regulation
Simvastatin inhibits (-) 3-Hydroxy-3-methylglutaryl-coenzyme A reductase

Linked pathways
Butyrate Metabolism (SMP0000073) via Acetoacetyl-CoA; Valine, Leucine, and Isoleucine Degradation (SMP0000032) via Acetyl-CoA; Bile Acid Biosynthesis (SMP0000035) via Cholesterol; Fatty Acid Metabolism (SMP0000051) via Acetyl-CoA; Tryptophan Metabolism (SMP0000063) via Acetyl-CoA; Pyruvate Metabolism (SMP0000060) via Acetoacetyl-CoA, Acetyl-CoA; Steroidogenesis (SMP0000130) via Cholesterol

Proteins
Squalene monooxygenase (SQLE, Q14534); Lysosomal acid lipase/cholesteryl ester hydrolase (LIPA, P38571); Sterol O-acyltransferase 1 (SOAT1, P35610); Acetyl-CoA acetyltransferase, cytosolic (ACAT2, Q9BWD1); Lanosterol 14-alpha demethylase (CYP51A1, Q16850); Sterol-4-alpha-carboxylate 3-dehydrogenase, decarboxylating (NSDHL, Q15738); Squalene synthase (FDFT1, P37268); Methylsterol monooxygenase 1 (MSMO1, Q15800); Delta(14)-sterol reductase (TM7SF2, O76062); Lathosterol oxidase (SC5D, O75845); Lanosterol synthase (LSS, P48449); 3-keto-steroid reductase (HSD17B7, P56937); Farnesyl pyrophosphate synthase (FDPS, P14324); Geranylgeranyl pyrophosphate synthase (GGPS1, O95749); Mevalonate kinase (MVK, Q03426); Isopentenyl-diphosphate Delta-isomerase 1 (IDI1, Q13907); 3-beta-hydroxysteroid-Delta(8),Delta(7)-isomerase (EBP, Q15125); Delta(24)-sterol reductase (DHCR24, Q15392); Phosphomevalonate kinase (PMVK, Q15126); Diphosphomevalonate decarboxylase (MVD, P53602); 3-hydroxy-3-methylglutaryl-coenzyme A reductase (HMGCR, P04035)

Metabolites
(S)-2,3-Epoxysqualene; (S)-5-Diphosphomevalonic acid; 24,25-Dihydrolanosterol; 3-Hydroxy-3-methylglutaryl-CoA; 3-Keto-4-methylzymosterol; 4,4-Dimethyl-5a-cholesta-8,24-dien-3-b-ol; 4,4-Dimethyl-5a-cholesta-8-en-3b-ol; 4,4-Dimethylcholesta-8,14,24-trienol; 4a-Methylzymosterol; 4a-Methylzymosterol-4-carboxylic acid; 5a-Cholest-8-en-3b-ol; 5a-Cholesta-7,24-dien-3b-ol; 7-Dehydrocholesterol; 7-Dehydrodesmosterol; 8-Dehydrocholesterol; Acetoacetyl-CoA; Acetyl-CoA; Adenosine diphosphate; Adenosine triphosphate; Carbon dioxide; Cholesterol; Cholesterol Ester; Coenzyme A; Desmosterol; Dimethylallylpyrophosphate; Farnesyl pyrophosphate; Fatty acid; Formic acid; Geranyl-PP; Isopentenyl pyrophosphate; Lanosterol; Lathosterol; Mevalonic acid; Mevalonic acid-5P; NADP; NADPH; Oxygen; Phosphate; Pyrophosphate; Simvastatin; Squalene; Vitamin D3; Water; Zymosterol intermediate 2

References
PMID 12602122, PMID 7911016, PMID 14702039, PMID 14574404, PMID 1358203, PMID 7913309, PMID 11313768

Pathway: Simvastatin Action Pathway (SMP0000082, PW000127)